Candidate Homo sapiens genes, from OCR of the figure and alias matching: INS, LPA, F2, FGF19, CXCR4, F2R, FGD1, FGD3, RHO, PXN, VCL, APC, ABI2, GSN

Caption: KEGG pathway “Regulation of actin cytoskeleton” (ssc04810). Modified figure according to KEGG database. The highlighted genes are DEGs observed in all three datasets. Individual gene names from gene clusters “Focal adhesion, ssc04510” and “PI3K/Akt signaling pathway, ssc04151” were added to the figure below (Copyright permission 240859 by Kanehisa labs)
Paper: Deciphering transcriptome patterns in porcine mesenchymal stem cells promoting phenotypic maintenance and differentiation by key driver genes. Nadia Khaveh, et al. Front Cell Dev Biol. 2024;12(NA). PMC11576426, F5
Pathway figure: KEGG pathway “Regulation of actin cytoskeleton” (ssc04810)
